A compound

[Properties]
  Formula: C12H9N4O2R

[Reactions]
  Reduced flavin + NAD+ <=> this compound + NADH + H+ (R09662, EC 1.5.1.36)

The compound described above: Flavin
KEGG compound C00176

[Comment]
  Generic compound in reaction hierarchy

[Cross-references]
  PubChem: 3476
  ChEBI: 30527
